One subsystem of Sco-GEM, a genome-scale metabolic model of Streptomyces coelicolor A3(2): 1 reaction.
The model file names no subsystems; reactions are grouped by the subsystem or pathway that their identifiers have in BiGG, VMH, KEGG or MetaCyc, so a group may be only a fragment of its pathway.

1. sucrose transport via ABC system
   ATP [cytoplasm] + H2O [cytoplasm] + sucrose [extracellular] -> ADP [cytoplasm] + H+ [cytoplasm] + Phosphate [cytoplasm] + Sucrose [cytoplasm] Closed in the default model.

Subsystem: SUC transport